Organism: Bos taurus
Type: enzyme
General function: Involved in hydrogen ion transmembrane transporter acti
Specific function: Mitochondrial membrane ATP synthase (F(1)F(0) ATP synthase or Complex V) produces ATP from ADP in the presence of a proton gradient across the membrane which is generated by electron transport complexes of the respiratory chain. F-type ATPases consist of two structural domains, F(1) - containing the extramembraneous catalytic core and F(0) - containing the membrane proton channel, linked together by a central stalk and a peripheral stalk. During catalysis, ATP synthesis in the catalytic domain of F(1) is coupled via a rotary mechanism of the central stalk subunits to proton translocation. Part of the complex F(0) domain. Minor subunit located with subunit a in the membrane.

Associated metabolites
Hydrogen

Protein: ATP synthase protein 8 (gene ATP8, UniProt Q45LV2, BMDBP00775)